Complex: SIVA1-XIAP-TAK1 complex
Species: Homo sapiens
Database: CORUM
Description: XIAP, SIVA1 and TAK1 form a ternary complex in Jurkat T cells. Complex formation increases after PMA/Iono stimulation.
Functions: canonical NF-kappaB signal transduction
Cell line: Jurkat T cells
Purification: coimmunoprecipitation
Reference: PMID 19584092

Subunits (3):
- MAP3K7 (mitogen-activated protein kinase kinase kinase 7): Mitogen-activated protein kinase kinase kinase 7
- SIVA1 (SIVA1 apoptosis inducing factor): Apoptosis regulatory protein Siva
- XIAP (X-linked inhibitor of apoptosis): E3 ubiquitin-protein ligase XIAP
